Pathway: L-tryptophan degradation via kynurenine pathway
Organism: Alteromonas mediterranea (strain DSM 17117 / CIP 110805 / LMG 28347 / Deep ecotype)

Class: Amino-acid degradation

Sub-pathway: L-kynurenine from L-tryptophan
Step 1 of 2: Tryptophan 2,3-dioxygenase, gene kynA (MADE_1006210), UniProt B4RUH2, EC 1.13.11.11
  L-tryptophan + O2 = N-formyl-L-kynurenine [RHEA:24536]
  Cofactors: heme
  Evidence for the pathway: by sequence model
